Reaction: H2O + t-Butyloxycarbonyl-Ala-Ala-Gly-p-nitroanilide <-> 4-Nitroaniline + t-Butyloxycarbonyl-Ala-Ala-Gly (SABIO-RK)

Carica papaya: papain (EC 3.4.22.2), P00784. Source: Autocatalytic processing of pro-papaya proteinase IV is prevented by crowding of the active-site cleft (PMID 8862553).
  t-Butyloxycarbonyl-Ala-Ala-Gly-p-nitroanilide + H2O => t-Butyloxycarbonyl-Ala-Ala-Gly + 4-Nitroaniline; tissue leaf; pH 7, 37 °C; kcat/Km(t-Butyloxycarbonyl-Ala-Ala-Gly-p-nitroanilide) 7.07e+04 ± 9640 M^-1 s^-1, concentration(t-Butyloxycarbonyl-Ala-Ala-Gly-p-nitroanilide) 2e-05 to 0.001 M, Km(t-Butyloxycarbonyl-Ala-Ala-Gly-p-nitroanilide) 0.00012 ± 1.5e-05 M, kcat 8.95 ± 0.5 s^-1
  t-Butyloxycarbonyl-Ala-Ala-Gly-p-nitroanilide + H2O => 4-Nitroaniline + t-Butyloxycarbonyl-Ala-Ala-Gly; tissue leaf
Carica papaya: glycyl endopeptidase (EC 3.4.22.25), P05994. Source: Autocatalytic processing of pro-papaya proteinase IV is prevented by crowding of the active-site cleft (PMID 8862553).
  H2O + t-Butyloxycarbonyl-Ala-Ala-Gly-p-nitroanilide => 4-Nitroaniline + t-Butyloxycarbonyl-Ala-Ala-Gly; tissue leaf; pH 7, 37 °C; Km(t-Butyloxycarbonyl-Ala-Ala-Gly-p-nitroanilide) 0.00061 ± 8.4e-05 M, kcat/Km(t-Butyloxycarbonyl-Ala-Ala-Gly-p-nitroanilide) 5490 ± 860 M^-1 s^-1, kcat 3.35 ± 0.256 s^-1, concentration(t-Butyloxycarbonyl-Ala-Ala-Gly-p-nitroanilide) 2e-05 to 0.001 M
  H2O + t-Butyloxycarbonyl-Ala-Ala-Gly-p-nitroanilide => 4-Nitroaniline + t-Butyloxycarbonyl-Ala-Ala-Gly; tissue leaf; recombinant; pH 7, 37 °C; kcat/Km(t-Butyloxycarbonyl-Ala-Ala-Gly-p-nitroanilide) 1870 ± 870 M^-1 s^-1, kcat 5.1 ± 1.4 s^-1, Km(t-Butyloxycarbonyl-Ala-Ala-Gly-p-nitroanilide) 0.00273 ± 0.00103 M, concentration(t-Butyloxycarbonyl-Ala-Ala-Gly-p-nitroanilide) 2e-05 to 0.001 M